Automatic matches of the figure's words to Homo sapiens gene names (unchecked): NFYB, LEPR, IL18R1, SCUBE2, GHR, ESR1, NCOR2, RPL11, TAP1, BMP2, TP53, TCF7L2, WNT11, FOXO3, DYRK2, EDN3

Caption: The top network by Ingenuity Pathway Analysis using differentially expressed genes (Q < 0.1) according to the lesion type in ER-positive cancer. ESR1, BIRC5, CAV1, FGFR1, IL6, MIR27, and PTTG1 were upregulated with direct or indirect interactions between them. The top functions of this network included cell cycle, cellular growth and proliferation with a score of 11. The network is presented graphically by nodes (gene–gene products) and edges (biological interactions between nodes). The shape of the nodes indicates the functional class of the gene product, and the node color intensity indicates the degree of up- (red or orange) and down- (green or blue) regulation. ER = estrogen receptor, ESR = Estrogen Receptor 1, BIRC5 = Baculoviral IAP Repeat Containing 5, CAV1 = Caveolin 1, FGFR1 = Fibroblast Growth Factor Receptor 1, IL6 = Interleukin 6, MIR27 = MicroRNA 27a, PTTG1 = PTTG1 Regulator of Sister Chromatid Separation, Securin
Paper: MRI-based breast cancer radiogenomics using RNA profiling: association with subtypes in a single-center prospective study. Ah Young Park, et al. Breast Cancer Res. 2023;25:79. PMC10311893, F5
Pathway figure: MRI-based breast cancer radiogenomics using RNA profiling: association with subtypes in a single-center prospective study
